Automatic matches of the figure's words to Homo sapiens gene names (unchecked): ALK, NUCLEOLIN, LOX, ERF, EBF1, EBF2, TAM, CPD

Caption: Hormone synthesis and signal transduction pathways. (A) Schematic diagrams of hormone synthesis and signal transduction pathways. DEGs are marked in color. The heatmap color indicates the FPKM value. (B) Expression profiles of genes involved in abscisic acid and ethylene synthesis and signal transduction pathways ((i), (ii), (iii), and (iv)), and the auxin and cytokinine synthesis signal transduction pathway ((v), (vi), (vii), and (viii)). (C) ABA content under different treatments. Bars represent the means ± SDs of three replicates. Significant differences among treatments are indicated by different letters within a panel based on Duncan’s multiple range test (p < 0.05). (D) Transcriptional analysis and qRT-PCR assays of 10 genes related to abscisic acid and auxin signal transduction
Paper: Transcriptional Profiling Analysis Providing Insights into the Harsh Environments Tolerance Mechanisms of Krascheninnikovia arborescens. Hongyi Zhang, et al. Int J Mol Sci. 2024 Nov;25(22). PMC11594238, F4
Pathway figure: Hormone synthesis and signal transduction pathways
